Organism: Klebsiella pneumoniae subsp. pneumoniae (strain ATCC 700721 / MGH 78578)

Member: Fructose-1,6-bisphosphatase class 1, gene fbp (KPN78578_45530), UniProt A6THE3, EC 3.1.3.11
  beta-D-fructose 1,6-bisphosphate + H2O = beta-D-fructose 6-phosphate + phosphate [RHEA:11064]
  Cofactors: Mg(2+)
  Location: Cytoplasm
  Evidence for the pathway: by sequence model
Member: Glucose-6-phosphate isomerase, gene pgi (KPN78578_43440), UniProt A6TGT4, EC 5.3.1.9
  alpha-D-glucose 6-phosphate = beta-D-fructose 6-phosphate [RHEA:11816]
  Location: Cytoplasm
  Function: Catalyzes the reversible isomerization of glucose-6-phosphate to fructose-6-phosphate.
  Evidence for the pathway: by sequence model

Pathway: gluconeogenesis (carbohydrate biosynthesis) in Klebsiella pneumoniae subsp. pneumoniae (strain ATCC 700721 / MGH 78578).
